Relations of Homo sapiens KDM6B in Comparative Toxicogenomics Database, through Pathway Commons
This database curates links between chemicals and genes. Its gene-to-gene pairs are inferred by rule, often only because both genes are linked to the same chemical, so the cited papers may not show a direct effect.

KDM6B has its expression controlled by NOG [PMID 27188386].
KDM6B is affected by 3,3',5,5'-tetrabromobisphenol A [PMID 33476716]; FR900359 [PMID 37730182]; N(alpha)-methyl-L-tryptophan [PMID 31054353]; Resveratrol [PMID 23557933]; S-(1,2-dichlorovinyl)-L-cysteine [PMID 35811015]; Selenium [PMID 19244175]; Vitamin E [PMID 19244175]; Zinc deficiency [PMID 18593933]; aflatoxin B1 [PMID 27153756, 30157460]; all-trans-retinoic acid [PMID 20488242, 33167477]; aristolochic acid A [PMID 33212167]; berberine [PMID 27311644]; butanal [PMID 26079696]; cadmium atom [PMID 35301059, 37325564]; cisplatin [PMID 27392435]; cobalt dichloride [PMID 19376846]; crocidolite asbestos [PMID 18687144]; cyclosporin A [PMID 20106945, 25562108]; dicrotophos [PMID 28302478]; dioxygen [PMID 25351418]; dorsomorphin [PMID 27188386]; doxorubicin [PMID 29803840]; entinostat [PMID 26272509, 27188386]; gold molecular entity [PMID 34973136]; hydrogen peroxide [PMID 18951874].
KDM6B is affected by leflunomide [PMID 28988120]; lipopolysaccharide [PMID 35811015]; methylisothiazolinone [PMID 31629900]; nickel dichloride [PMID 25427687]; niclosamide [PMID 36318118]; ozone [PMID 35430440]; silicon dioxide [PMID 25895662]; sodium arsenite [PMID 32844245, 34032870]; sunitinib [PMID 31533062]; theophylline [PMID 18951874]; trichostatin A [PMID 27188386]; urethane [PMID 28818685]; valproic acid [PMID 25979313, 26272509, 27188386, 29154799]; vorinostat [PMID 27188386].
KDM6B is in a complex with DICER1.